bile acids 12-O-epimerization

Organisms with evidence: Clostridium sp. ATCC 29733, Eggerthella sp. CAG:298
Source: MetaCyc
The source copy stores no step order; order and directions below are inferred from shared metabolites.

Reaction steps:
1. cholate + NADP+ <=> H+ + NADPH + 3α,7α-dihydroxy-12-oxo-5β-cholan-24-oate (EC 1.1.1.176; 1.1.1.176-RXN)
   enzyme: cholate 12α-hydroxy dehydrogenase [Clostridium sp. ATCC 29733], encoded by P21215 (HMPREF0262_01073); inhibited by pyridoxal 5'-phosphate, p-hydroxymercuribenzoate, Hg2+, Cu2+, Ag+
   enzyme: cholate 12alpha-hydroxy dehydrogenase [Eggerthella sp. CAG:298], encoded by BN592_00770 (R7AM69)
2. 3α,7α-dihydroxy-12-oxo-5β-cholan-24-oate + NADPH + H+ <=> 3α,7α,12β-trihydroxy-5β-cholan-24-oate + NADP+ (EC 1.1.1.238; 12-BETA-HYDROXYSTEROID-DEHYDROGENASE-RXN)
   enzyme: 3α,7α-dihydroxy-12-oxo-5β-cholanate reductase, gene not recorded (protein 12β-hydroxysteroid dehydrogenase)
3. deoxycholate + NADP+ <=> 12-dehydrodeoxycholate + NADPH + H+ (EC 1.1.1.176; RXN-21346)
   enzyme: deoxycholate 12alpha-dehydrogenase [Eggerthella sp. CAG:298], encoded by BN592_00770 (R7AM69)
4. 12-dehydrodeoxycholate + NADPH + H+ => 12-epideoxycholate + NADP+ (EC 1.1.1.238; RXN-22304)
   no enzyme is linked to this step in the database

Genes (2): P21215, BN592_00770

Identifier: PWY-8256
Pathway class: Bile Acid Degradation
Part of: bile acids epimerization
Expected taxonomic range: Bacteria
